idebenone
Gallus gallus, Comparative Toxicogenomics Database, MeSH C036619

Interactions in context:
- idebenone inhibits the reaction [Staurosporine results in increased activity of CASP3 protein] (PMID 14642398)

Effects on cell and tissue processes:
- idebenone inhibits the reaction [Staurosporine results in increased positive regulation of apoptotic DNA fragmentation], in Retinal Neurons, Cells, Cultured (PMID 14642398)
- idebenone inhibits the reaction [Staurosporine results in increased positive regulation of cytosolic calcium ion concentration], in Retinal Neurons, Cells, Cultured (PMID 14642398)
- idebenone inhibits the reaction [Staurosporine results in increased positive regulation of reactive oxygen species biosynthetic process], in Retinal Neurons, Cells, Cultured (PMID 14642398)
